Regulon: SiaR regulon
Species: Proteus mirabilis HI4320
Database: RegPrecise 3
Biological process: Sialic acid utilization
Effector: Glucosamine-6-phosphate
Regulator family: RpiR
Regulator locus tag: PMI2974
Regulog: SiaR - Enterobacteriales
Regulator type: Transcription factor
Regulation mode: repressor (activator)
Size: 6 genes in 2 operons
Method: comparative genomics reconstruction; positions are relative to the first gene's start codon

Regulated operons:
- nanE-nanK-nanP-yhcH-siaR. Sites: TGAGAAATAAAACTCCGTA at -71 (score 4.5); TTCGGAGTTACATTTCAAA at -41 (score 4.5). Genes: nanE (PMI2978): N-acetylmannosamine-6-phosphate 2-epimerase (EC 5.1.3.9); nanK (PMI2977): N-acetylmannosamine kinase (EC 2.7.1.60); nanP (PMI2976): Predicted sialic acid transporter; yhcH (PMI2975): Uncharacterized protein yhcH; siaR (PMI2974): Sialic acid utilization regulator, RpiR family.
- nanA. Sites: TATAGAGTTAAACTCCATA at -59 (score 5.4); AAAGAAATTAATCTCCATA at -29 (score 4.8). Genes: nanA (PMI2973): N-acetylneuraminate lyase (EC 4.1.3.3).
